Organism: Homo sapiens

Regulation collected from pathway and interaction resources:
- Signalling regulators without a cited paper, each activates [this gene product]: CTSB, CTSH, HLA-DMA, LGMN, VIP [KEGG]
- FOXA1 (Hepatocyte nuclear factor 3-alpha) regulates transcription of [this gene product] [JASPAR, PAZAR, DoRothEA confidence C; PMID 21572391]
- FOXP3 (Forkhead box protein P3) regulates transcription of [this gene product] [HTRIdb; PMID 20554955]

Intercellular roles and location: intracellular, transmembrane, transmembrane predicted

Target: GCNT2
Identifier: Q8N0V5
Protein name: N-acetyllactosaminide beta-1,6-N-acetylglucosaminyl-transferase